Substrate-level phosphorylation

Organism: Bacillus subtilis 168
Source: SubtiWiki functional category

Parent categories: Metabolism > Electron transport and ATP synthesis > ATP synthesis

Genes and their functions:
- ackA (BSU_29470): overflow metabolism
   product: acetate kinase
   EC: 2.7.2.1
   reaction: acetate + ATP => acetyl phosphate + ADP (according to UniProt)
   localization: cytoplasm (according to Swiss-Prot)
- pgk (BSU_33930): enzyme in glycolysis/ gluconeogenesis
   product: phosphoglycerate kinase
   EC: 2.7.2.3
   reaction: 3-phosphoglycerate + ATP => 1,3-bisphosphoglycerate + ADP (according to UniProt)
   cofactors: Mg2 or Mn2 [PMID 7154941]
   effectors: Inhibited by Co2 , NDP and NMP [PMID 7154941]
   kinetics: Two Substrate Reversible Michaelis-Menten [PMID 7154941]
   modification: phosphorylation on Ser-183 AND Thr-299 [PMID 17218307], [PMID 17726680]
- sucC (BSU_16090): TCA cycle
   product: succinyl-CoA synthetase (beta subunit)
   EC: 6.2.1.5
   reaction: ATP + CoA + succinate => ADP + phosphate + succinyl-CoA (according to UniProt)
   effectors: Inhibited by 2-oxoglutarate, ATP and NADH FEBS Letters; GTP is not accepted by the enzyme FEBS Letters
   kinetics: Reversible Michaelis-Menten FEBS Letters
   modification: phosphorylation on Ser-220 [PMID 17218307]
- sucD (BSU_16100): TCA cycle
   product: succinyl-CoA synthetase (alpha subunit)
   EC: 6.2.1.5
   reaction: ATP + CoA + succinate => ADP + phosphate + succinyl-CoA (according to UniProt)
   effectors: Inhibited by 2-oxoglutarate, ATP and NADH FEBS Letters; GTP is not accepted by the enzyme FEBS Letters
   kinetics: Reversible Michaelis-Menten FEBS Letters
   modification: phosphorylation on (Ser-19 OR Thr-20) [PMID 17218307]
